Pathway: aclacinomycin biosynthesis
Organism: Streptomyces galilaeus

Class: Antibiotic biosynthesis

Member: Aklanonic acid methyl ester cyclase AcmA, gene acma, UniProt O52646, EC 5.5.1.23
  methyl aklanonate = aklaviketone [RHEA:37879]
  Function: Involved in the biosynthesis of aklavinone which is an important precursor common to the formation of the clinically significant anthracyclines such as carminomycin, daunorubicin (daunomycin), rhodomycin, aclacinomycin T (aklavin) and aclacinomycin A (aclarubicin). These compounds are aromatic polyketide antibiotics that exhibit high cytotoxicity and are widely applied in the chemotherapy of a variety of cancers. Catalyzes the cyclization of aklanonic acid methyl ester to yield aklaviketone. It is also able to use nogalonic acid methyl ester as substrate, but produces exclusively auraviketone with C9-R stereochemistry.
